Organism: Neisseria gonorrhoeae (strain ATCC 700825 / FA 1090)

Sub-pathway: CMP-3-deoxy-D-manno-octulosonate from 3-deoxy-D-manno-octulosonate and CTP
Step 1 of 1: 3-deoxy-manno-octulosonate cytidylyltransferase, gene kdsB (NGO_0245), UniProt Q5F9Y9, EC 2.7.7.38
  3-deoxy-alpha-D-manno-oct-2-ulosonate + CTP = CMP-3-deoxy-beta-D-manno-octulosonate + diphosphate [RHEA:23448]
  Location: Cytoplasm
  Function: Activates KDO (a required 8-carbon sugar) for incorporation into bacterial lipopolysaccharide in Gram-negative bacteria.
  Evidence for the pathway: by sequence model

Pathway: CMP-3-deoxy-D-manno-octulosonate biosynthesis (nucleotide-sugar biosynthesis) in Neisseria gonorrhoeae (strain ATCC 700825 / FA 1090).
